caspase 12
KEGG ortholog K04741
Symbol: CASP12
EC: 3.4.22.-

Pathways
- Protein processing in endoplasmic reticulum (map04141)
- Apoptosis (map04210)
- NOD-like receptor signaling pathway (map04621)
- Alzheimer disease (map05010)
- Amyotrophic lateral sclerosis (map05014)
- Prion disease (map05020)
- Pathways of neurodegeneration - multiple diseases (map05022)
- Hepatitis B (map05161)

Functional classification
- KEGG Orthology (KO) > Brite Hierarchies > Protein families: metabolism > Peptidases and inhibitors
- Peptidases and inhibitors > Cysteine peptidases > Family C14: caspase family

Genes in model organisms
- Homo sapiens (human): CASP12
- Mus musculus (house mouse): Casp12
- Rattus norvegicus (rat): Casp12

References
- Nakagawa T et al. Caspase-12 mediates endoplasmic-reticulum-specific apoptosis and cytotoxicity by amyloid-beta. Nature 403:98-103 (2000) doi:10.1038/47513
- Fischer H et al. Human caspase 12 has acquired deleterious mutations. Biochem Biophys Res Commun 293:722-6 (2002) doi:10.1016/S0006-291X(02)00289-9
